MNXR155417: Ubiquinol-8cytochromecreductase,ComplexIII

Reaction: 4 PMF (MNXM01) [side 1] + ubiquinol-8 (MNXM191) [side 1] + 2 Ferricytochrome c (MNXM731954) [side 1] = 4 PMF (MNXM01) [side 2] + 2 Ferrocytochrome C (MNXM1108006) [side 1] + ubiquinone-8 (MNXM1368798) [side 1] + 2 H(+) (MNXM1) [side 1]
Mass and charge balanced. Transport between compartments.
Compounds:
- PMF (MNXM01; mnx:PMF), H, charge 1, SMILES [H+]
- ubiquinol-8 (MNXM191; chebi:61682), C49H76O4, charge 0, SMILES COC1=C(O)C(C)=C(C/C=C(\C)CC/C=C(\C)CC/C=C(\C)CC/C=C(\C)CC/C=C(\C)CC/C=C(\C)CC/C=C(\C)CCC=C(C)C)C(O)=C1OC
- Ferricytochrome c (MNXM731954; biggM:ficytC), C42H52FeN8O6S2, charge 1, SMILES CNC(=O)C(N)CSC(C)C1=C2/C=C3\N=C(/C=C4[N-]C(=C\C5=N/C(=C\C(=C1C)[N-]2)C(C)=C5CCC(=O)O)\C(CCC(=O)O)=C\4C)C(C(C)SCC(N)C(=O)NC)=C3C.[Fe+3]
- Ferrocytochrome C (MNXM1108006; biggM:focytC), C42H52FeN8O6S2, charge 0, SMILES CNC(=O)C(N)CSC(C)C1=C2/C=C3\N=C(/C=C4[N-]C(=C\C5=N/C(=C\C(=C1C)[N-]2)C(C)=C5CCC(=O)O)\C(CCC(=O)O)=C\4C)C(C(C)SCC(N)C(=O)NC)=C3C.[Fe+2]
- ubiquinone-8 (MNXM1368798; chebi:61683), C49H74O4, charge 0, SMILES COC1=C(OC)C(=O)C(C/C=C(\C)CC/C=C(\C)CC/C=C(\C)CC/C=C(\C)CC/C=C(\C)CC/C=C(\C)CC/C=C(\C)CCC=C(C)C)=C(C)C1=O
- H(+) (MNXM1; mnx:PROTON), H, charge 1, SMILES [H+]

The same reaction in each source database:
- BiGG CYOR_u8m (Ubiquinol-8cytochromecreductase,ComplexIII): 4 H+ [cytosol] + 2 Ferrocytochrome C [mitochondrion] + Ubiquinone-8 [mitochondrion] = 2 H+ [mitochondrion] + 2 Ferricytochrome c [mitochondrion] + Ubiquinol-8 [mitochondrion]
